Secobarbital
Pan troglodytes, Comparative Toxicogenomics Database, MeSH D012631

Interactions in context:
- Secobarbital inhibits the reaction [CYP3A4 protein results in increased oxidation of 7-benzyloxy-4-trifluoromethylcoumarin] (PMID 19299527)
